GNG2
Type: protein
Organism: Homo sapiens
Identifier: P59768
Protein name: Guanine nucleotide-binding protein G(I)/G(S)/G(O) subunit gamma-2

Targets:
GNG2 up-regulates the activity of SRC (indirect). PMID 15345719
GNG2 up-regulates the activity of GNB1 by binding. PMID 10696571
GNG2 up-regulates PI3K (complex) by binding. PMID 16537363, PMID 17419683
GNG2 up-regulates PIK3CA by binding. PMID 16537363, PMID 17419683
GNG2 up-regulates PLCG1 by binding. PMID 23074268
GNG2 is a component of GNB/GNG (complex). PMID 23994464